Regulon: CTRG_04257 regulon (part 3 of 4)
Species: Candida tropicalis MYA 3404
Database: YEASTRACT+
Systematic name: CTRG_04257
Product: Zn(II)2Cys6 transcription factor UME6
Targets: 4538 genes: 0 with DNA binding evidence, 4538 with expression evidence, 0 with both
Sign: positive means that the factor raises the gene's expression

CTRG_02358, CTRG_04683, CTRG_00629, CTRG_03311, CTRG_03328, CTRG_04954, CTRG_03794, CTRG_01754, CTRG_03291, CTRG_01668, CTRG_02290, CTRG_01370, CTRG_02987, CTRG_00318, CTRG_05030, CTRG_00097, CTRG_02251, CTRG_05231, CTRG_06021, CTRG_04553, CTRG_01357, CTRG_04897, CTRG_04410, CTRG_03434, CTRG_05128,
CTRG_02067, CTRG_05016, CTRG_04255, CTRG_06224, CTRG_03382, CTRG_05029, CTRG_05144, CTRG_03991, CTRG_04622, CTRG_03257, CTRG_02773, CTRG_02484, CTRG_05512, CTRG_02052, CTRG_05536, CTRG_04660, CTRG_06207, CTRG_03405, CTRG_05080, CTRG_02829, CTRG_00208, CTRG_05164, CTRG_02192, CTRG_01915, CTRG_02209,
CTRG_04129, CTRG_03969, CTRG_00521, CTRG_02697, CTRG_00549, CTRG_04769, CTRG_02262, CTRG_00688, CTRG_03375, CTRG_04735, CTRG_05945, CTRG_01932, CTRG_02548, CTRG_04414, CTRG_05360, CTRG_05510, CTRG_00388, CTRG_00302, CTRG_03193, CTRG_06065, CTRG_06164, CTRG_02302, CTRG_00003, CTRG_04424, CTRG_01306,
CTRG_05108, CTRG_01072, CTRG_00677, CTRG_05113, CTRG_02683, CTRG_03066, CTRG_00062, CTRG_03789, CTRG_04905, CTRG_03692, CTRG_03946, CTRG_03010, CTRG_02312, CTRG_01855, CTRG_03320, CTRG_02182, CTRG_03151, CTRG_05857, CTRG_05398, CTRG_01829, CTRG_04122, CTRG_03092, CTRG_03341, CTRG_01927, CTRG_00207,
CTRG_01257, CTRG_01198, CTRG_05199, CTRG_02373, CTRG_00054, CTRG_03282, CTRG_00160, CTRG_00750, CTRG_01014, CTRG_03125, CTRG_00316, CTRG_05152, CTRG_01328, CTRG_03981, CTRG_03256, CTRG_05147, CTRG_04298, CTRG_00233, CTRG_01553, CTRG_04514, CTRG_05944, CTRG_02050, CTRG_01551, CTRG_02545, CTRG_05162,
CTRG_04176, CTRG_05165, CTRG_05468, CTRG_04875, CTRG_03340, CTRG_00167, CTRG_03332, CTRG_02465, CTRG_05679, CTRG_02201, CTRG_00462, CTRG_04974, CTRG_02801, CTRG_05816, CTRG_05892, CTRG_04768

RNA-seq analysis - WT vs TF Under-expression (indirect evidence; PMID 31619502). Strain ELY5. Condition: Grown for 24 hours in YEPD medium plus 50% FBS at 30 ºC in the absence/presence of 100 ng/mL of doxycycline. Transcription factor promotor switch to tetO in the absence versus presence of doxycycline. Genes negatively regulated (1792):
CTRG_05615, CTRG_05149, CTRG_04838, CTRG_01461, CTRG_05042, CTRG_04698, CTRG_02684, CTRG_00504, CTRG_04134, CTRG_00428, CTRG_01066, CTRG_03983, CTRG_04174, CTRG_00660, CTRG_01132, CTRG_00993, CTRG_04564, CTRG_04589, CTRG_03330, CTRG_05491, CTRG_02034, CTRG_05627, CTRG_00744, CTRG_03768, CTRG_04967,
CTRG_00022, CTRG_02885, CTRG_01809, CTRG_05890, CTRG_02442, CTRG_05139, CTRG_04550, CTRG_04002, CTRG_01518, CTRG_00524, CTRG_03993, CTRG_05404, CTRG_03514, CTRG_01127, CTRG_03148, CTRG_02327, CTRG_03726, CTRG_05513, CTRG_02916, CTRG_05735, CTRG_06031, CTRG_04291, CTRG_03648, CTRG_02833, CTRG_05270,
CTRG_04242, CTRG_04027, CTRG_02774, CTRG_01656, CTRG_00053, CTRG_00764, CTRG_01143, CTRG_01443, CTRG_04670, CTRG_02008, CTRG_05222, CTRG_01247, CTRG_01492, CTRG_06073, CTRG_01762, CTRG_04786, CTRG_04899, CTRG_01365, CTRG_03920, CTRG_03378, CTRG_03105, CTRG_00180, CTRG_05989, CTRG_05111, CTRG_01251,
CTRG_04997, CTRG_04381, CTRG_02906, CTRG_01861, CTRG_03180, CTRG_02104, CTRG_03507, CTRG_00890, CTRG_00099, CTRG_02131, CTRG_03925, CTRG_04026, CTRG_00927, CTRG_06136, CTRG_06046, CTRG_05077, CTRG_01985, CTRG_02756, CTRG_03411, CTRG_05146, CTRG_03485, CTRG_01534, CTRG_04617, CTRG_05902, CTRG_04949,
CTRG_01856, CTRG_02667, CTRG_03617, CTRG_06116, CTRG_01615, CTRG_00627, CTRG_00299, CTRG_00197, CTRG_02048, CTRG_02695, CTRG_03686, CTRG_02141, CTRG_03447, CTRG_04620, CTRG_04189, CTRG_01663, CTRG_00245, CTRG_00312, CTRG_01636, CTRG_01261, CTRG_04559, CTRG_03082, CTRG_04644, CTRG_04975, CTRG_04652,
CTRG_03474, CTRG_01164, CTRG_01399, CTRG_05534, CTRG_02963, CTRG_02741, CTRG_01402, CTRG_02937, CTRG_04436, CTRG_02249, CTRG_02809, CTRG_05806, CTRG_05921, CTRG_01427, CTRG_03759, CTRG_05932, CTRG_06061, CTRG_03270, CTRG_05023, CTRG_06177, CTRG_04180, CTRG_04405, CTRG_05609, CTRG_00446, CTRG_04067,
CTRG_06129, CTRG_01505, CTRG_01608, CTRG_00518, CTRG_06147, CTRG_04034, CTRG_05182, CTRG_03085, CTRG_03848, CTRG_00793, CTRG_03937, CTRG_02310, CTRG_02884, CTRG_00373, CTRG_05817, CTRG_05112, CTRG_05668, CTRG_03666, CTRG_04858, CTRG_03543, CTRG_01181, CTRG_00169, CTRG_01517, CTRG_04133, CTRG_05405,
CTRG_02623, CTRG_04618, CTRG_05266, CTRG_01003, CTRG_04676, CTRG_01783, CTRG_01952, CTRG_02516, CTRG_05458, CTRG_00994, CTRG_02785, CTRG_00661, CTRG_05408, CTRG_03494, CTRG_01869, CTRG_03660, CTRG_00209, CTRG_01371, CTRG_01065, CTRG_02630, CTRG_05482, CTRG_05774, CTRG_05694, CTRG_03104, CTRG_05415,
CTRG_02049, CTRG_01491, CTRG_00658, CTRG_03462, CTRG_01366, CTRG_05533, CTRG_01536, CTRG_01463, CTRG_04269, CTRG_03727, CTRG_06059, CTRG_02949, CTRG_00015, CTRG_02217, CTRG_05655, CTRG_00982, CTRG_03319, CTRG_00817, CTRG_00578, CTRG_01959, CTRG_00020, CTRG_04433, CTRG_02246, CTRG_04437, CTRG_00044,
CTRG_03386, CTRG_06070, CTRG_00194, CTRG_05357, CTRG_03689, CTRG_04478, CTRG_04273, CTRG_00181, CTRG_04907, CTRG_05008, CTRG_05167, CTRG_02893, CTRG_04068, CTRG_04107, CTRG_01767, CTRG_03583, CTRG_05378, CTRG_02702, CTRG_05828, CTRG_00944, CTRG_00356, CTRG_04163, CTRG_03107, CTRG_05431, CTRG_01253,
CTRG_04183, CTRG_01175, CTRG_02682, CTRG_04702, CTRG_01252, CTRG_05781, CTRG_05003, CTRG_04402, CTRG_02433, CTRG_00928, CTRG_03864, CTRG_05078, CTRG_04446, CTRG_00056, CTRG_02900, CTRG_01298, CTRG_05581, CTRG_03590, CTRG_01715, CTRG_02531, CTRG_04035, CTRG_02653, CTRG_03568, CTRG_03097, CTRG_02609,
CTRG_04637, CTRG_00508, CTRG_04317, CTRG_00122, CTRG_00514, CTRG_06206, CTRG_02576, CTRG_00628, CTRG_05977, CTRG_05605, CTRG_03163, CTRG_00742, CTRG_01244, CTRG_05428, CTRG_02941, CTRG_01690, CTRG_05406, CTRG_04240, CTRG_00243, CTRG_03250, CTRG_04383, CTRG_06078, CTRG_00011, CTRG_00012, CTRG_06024,
CTRG_02607, CTRG_04677, CTRG_03619, CTRG_00920, CTRG_05940, CTRG_04626, CTRG_01613, CTRG_02197, CTRG_05515, CTRG_03585, CTRG_04892, CTRG_03927, CTRG_02851, CTRG_03915, CTRG_01062, CTRG_00079, CTRG_03015, CTRG_02229, CTRG_02349, CTRG_01367, CTRG_04005, CTRG_03103, CTRG_02762, CTRG_05956, CTRG_00432,
CTRG_04193, CTRG_01134, CTRG_04004, CTRG_00408, CTRG_02311, CTRG_01803, CTRG_03134, CTRG_02737, CTRG_04959, CTRG_00179, CTRG_03336, CTRG_05095, CTRG_03628, CTRG_03190, CTRG_01277, CTRG_02535, CTRG_02835, CTRG_00363, CTRG_02542, CTRG_01537, CTRG_02558, CTRG_02156, CTRG_05507, CTRG_01452, CTRG_04090,
CTRG_03084, CTRG_00513, CTRG_04456, CTRG_04765, CTRG_03531, CTRG_01299, CTRG_02394, CTRG_04231, CTRG_05035, CTRG_05376, CTRG_02611, CTRG_02165, CTRG_00871, CTRG_00089, CTRG_00886, CTRG_01726, CTRG_03266, CTRG_04407, CTRG_01021, CTRG_01716, CTRG_03135, CTRG_03775, CTRG_01322, CTRG_05833, CTRG_04348,
CTRG_02133, CTRG_05248, CTRG_01793, CTRG_05701, CTRG_05348, CTRG_04529, CTRG_00255, CTRG_00491, CTRG_02022, CTRG_01211, CTRG_02606, CTRG_02746, CTRG_02919, CTRG_02730, CTRG_02307, CTRG_04966, CTRG_01254, CTRG_05783, CTRG_03622, CTRG_04845, CTRG_02678, CTRG_05523, CTRG_00592, CTRG_04793, CTRG_05208,
CTRG_01288, CTRG_05358, CTRG_01392, CTRG_01909, CTRG_02982, CTRG_05054, CTRG_05141, CTRG_03315, CTRG_01775, CTRG_02920, CTRG_05062, CTRG_05234, CTRG_05148, CTRG_03536, CTRG_05019, CTRG_03155, CTRG_00812, CTRG_05124, CTRG_01411, CTRG_04669, CTRG_04493, CTRG_00226, CTRG_04074, CTRG_05929, CTRG_00110,
CTRG_00458, CTRG_02343, CTRG_02996, CTRG_01655, CTRG_01786, CTRG_05561, CTRG_03181, CTRG_06211, CTRG_02693, CTRG_02059, CTRG_02830, CTRG_03730, CTRG_05438, CTRG_03343, CTRG_03806, CTRG_01460, CTRG_01063, CTRG_03837, CTRG_06037, CTRG_00095, CTRG_05340, CTRG_05347, CTRG_02834, CTRG_04748, CTRG_05819,
CTRG_00362, CTRG_04146, CTRG_03379, CTRG_05872, CTRG_02561, CTRG_00926, CTRG_05749, CTRG_01372, CTRG_02289, CTRG_04237, CTRG_01541, CTRG_04695, CTRG_02392, CTRG_03863, CTRG_02972, CTRG_03083, CTRG_00795, CTRG_03963, CTRG_00745, CTRG_02538, CTRG_04856, CTRG_01881, CTRG_02319, CTRG_04110, CTRG_02805,
CTRG_05143, CTRG_01736, CTRG_03760, CTRG_01507, CTRG_04751, CTRG_02250, CTRG_05955, CTRG_05593, CTRG_04578, CTRG_04616, CTRG_05916, CTRG_03627, CTRG_03986, CTRG_03724, CTRG_01084, CTRG_05917, CTRG_00555, CTRG_02495, CTRG_02621, CTRG_03335, CTRG_02524, CTRG_00369, CTRG_00218, CTRG_00996, CTRG_04941,
CTRG_03493, CTRG_01195, CTRG_00384, CTRG_04471, CTRG_00154, CTRG_02148, CTRG_04916, CTRG_03132, CTRG_03659, CTRG_05093, CTRG_03154, CTRG_01373, CTRG_03831, CTRG_03971, CTRG_04118, CTRG_02074, CTRG_03777, CTRG_04461, CTRG_04598, CTRG_04251, CTRG_04813, CTRG_06204, CTRG_02875, CTRG_02659, CTRG_01152,
CTRG_00630, CTRG_03316, CTRG_02078, CTRG_06178, CTRG_02529, CTRG_00327, CTRG_01924, CTRG_00286, CTRG_04037, CTRG_01992, CTRG_01606, CTRG_05140, CTRG_01045, CTRG_05614, CTRG_01908, CTRG_00773, CTRG_03177, CTRG_03244, CTRG_05608, CTRG_01149, CTRG_03014, CTRG_00896, CTRG_03446, CTRG_06149, CTRG_02860,
CTRG_00940, CTRG_02983, CTRG_00046, CTRG_00036, CTRG_05560, CTRG_04203, CTRG_06212, CTRG_01724, CTRG_00260, CTRG_01083, CTRG_03595, CTRG_02721, CTRG_04089, CTRG_01381, CTRG_01821, CTRG_03437, CTRG_05337, CTRG_02886, CTRG_00457, CTRG_00620, CTRG_05521, CTRG_03695, CTRG_05459, CTRG_05994, CTRG_05840,
CTRG_04539, CTRG_00326, CTRG_02922, CTRG_00146, CTRG_02562, CTRG_04791, CTRG_02024, CTRG_04979, CTRG_05928, CTRG_04277, CTRG_02238, CTRG_02297, CTRG_05349, CTRG_05385, CTRG_02183, CTRG_00047, CTRG_05018, CTRG_04014, CTRG_01560, CTRG_04336, CTRG_00127, CTRG_02450, CTRG_01812, CTRG_03409, CTRG_04503,
CTRG_03608, CTRG_02135, CTRG_00107, CTRG_01289, CTRG_01837, CTRG_00904, CTRG_04302, CTRG_04406, CTRG_00061, CTRG_01000, CTRG_05659, CTRG_05835, CTRG_00329, CTRG_03478, CTRG_01202, CTRG_02573, CTRG_04515, CTRG_01582, CTRG_00818, CTRG_01197, CTRG_00341, CTRG_03681, CTRG_01168, CTRG_03544, CTRG_05953,
CTRG_03521, CTRG_04311, CTRG_04401, CTRG_00726, CTRG_02089, CTRG_06167, CTRG_03745, CTRG_04441, CTRG_03603, CTRG_00539, CTRG_04103, CTRG_00430, CTRG_02689, CTRG_00142, CTRG_05117, CTRG_03297, CTRG_00355, CTRG_04635, CTRG_00604, CTRG_03951, CTRG_05578, CTRG_04812, CTRG_02528, CTRG_02108, CTRG_02314,
CTRG_05531, CTRG_02534, CTRG_02583, CTRG_03646, CTRG_00392, CTRG_00374, CTRG_03732, CTRG_00211, CTRG_02663, CTRG_03767, CTRG_05191, CTRG_00219, CTRG_00442, CTRG_04416, CTRG_05584, CTRG_05971, CTRG_00026, CTRG_02204, CTRG_01594, CTRG_05380, CTRG_05135, CTRG_06209, CTRG_01938, CTRG_03278, CTRG_03533,
CTRG_03281, CTRG_01316, CTRG_01718, CTRG_01843, CTRG_06105, CTRG_03823, CTRG_01743, CTRG_02496, CTRG_02705, CTRG_04292, CTRG_00583, CTRG_00317, CTRG_01485, CTRG_01249, CTRG_04128, CTRG_05342, CTRG_02603, CTRG_05303, CTRG_02426, CTRG_02692, CTRG_04760, CTRG_00952, CTRG_02370, CTRG_04985, CTRG_04483,
CTRG_05312, CTRG_05838, CTRG_04079, CTRG_04346, CTRG_04859, CTRG_05589, CTRG_05546, CTRG_04964, CTRG_03909, CTRG_04757, CTRG_01147, CTRG_02676, CTRG_01256, CTRG_04354, CTRG_05969, CTRG_05520, CTRG_03607, CTRG_01295, CTRG_06090, CTRG_01899, CTRG_04554, CTRG_05336, CTRG_01806, CTRG_03682, CTRG_01919,
CTRG_04438, CTRG_00325, CTRG_02252, CTRG_01391, CTRG_03518, CTRG_05070, CTRG_04097, CTRG_04777, CTRG_05645, CTRG_01727, CTRG_01744, CTRG_05920, CTRG_06216, CTRG_02986, CTRG_00575, CTRG_00005, CTRG_04160, CTRG_05993, CTRG_04682, CTRG_03170, CTRG_03604, CTRG_03183, CTRG_03987, CTRG_00125, CTRG_05104,
CTRG_00242, CTRG_03973, CTRG_00018, CTRG_05636, CTRG_04199, CTRG_04337, CTRG_03658, CTRG_01001, CTRG_05310, CTRG_05027, CTRG_00161, CTRG_05860, CTRG_04488, CTRG_01201, CTRG_04811, CTRG_04040, CTRG_03269, CTRG_03907, CTRG_03839, CTRG_01090, CTRG_04049, CTRG_02440, CTRG_02627, CTRG_06184, CTRG_02543,
CTRG_01741, CTRG_05664, CTRG_01626, CTRG_00722, CTRG_05236, CTRG_06142, CTRG_00665, CTRG_05281, CTRG_05485, CTRG_00284, CTRG_00914, CTRG_05050, CTRG_01317, CTRG_05972, CTRG_03706, CTRG_03395, CTRG_02239, CTRG_00100, CTRG_05569, CTRG_04220, CTRG_01595, CTRG_04092, CTRG_03431, CTRG_05903, CTRG_05788,
CTRG_00957, CTRG_04615, CTRG_03683, CTRG_03801, CTRG_04690, CTRG_02395, CTRG_04946, CTRG_04579, CTRG_00885, CTRG_02527, CTRG_04427, CTRG_03594, CTRG_03470, CTRG_00254, CTRG_05965, CTRG_02995, CTRG_02522, CTRG_02166, CTRG_01925, CTRG_04932, CTRG_00469, CTRG_01866, CTRG_03253, CTRG_02110, CTRG_02605,
CTRG_01219, CTRG_03145, CTRG_05150, CTRG_02836, CTRG_02929, CTRG_04889, CTRG_04279, CTRG_04572, CTRG_03519, CTRG_04651, CTRG_02352, CTRG_05043, CTRG_00559, CTRG_03089, CTRG_01653, CTRG_03892, CTRG_05341, CTRG_05115, CTRG_00802, CTRG_06000, CTRG_04665, CTRG_00109, CTRG_01043, CTRG_03723, CTRG_01842,
CTRG_01385, CTRG_04744, CTRG_04661, CTRG_01154, CTRG_01100, CTRG_01898, CTRG_06190, CTRG_02817, CTRG_04552, CTRG_03094, CTRG_01426, CTRG_02409, CTRG_04192, CTRG_05586, CTRG_04588, CTRG_05625, CTRG_03231, CTRG_03894, CTRG_03771, CTRG_02728, CTRG_03698, CTRG_03753, CTRG_05570, CTRG_00961, CTRG_00631,
CTRG_03159, CTRG_05951, CTRG_04098, CTRG_05882, CTRG_05032, CTRG_05732, CTRG_02143, CTRG_02958, CTRG_05908, CTRG_01751, CTRG_01307, CTRG_01215, CTRG_02398, CTRG_04716, CTRG_04619, CTRG_00229, CTRG_04121, CTRG_04501, CTRG_04449, CTRG_04271, CTRG_01822, CTRG_00264, CTRG_02877, CTRG_03908, CTRG_04821,
CTRG_00032, CTRG_03554, CTRG_05813, CTRG_05549, CTRG_00892, CTRG_04334, CTRG_04906, CTRG_00881, CTRG_02026, CTRG_00938, CTRG_04623, CTRG_03354, CTRG_03204, CTRG_05996, CTRG_05757, CTRG_04350, CTRG_00945, CTRG_00502, CTRG_00259, CTRG_05284, CTRG_01055, CTRG_04106, CTRG_01451, CTRG_05477, CTRG_03988,
CTRG_00461, CTRG_00882, CTRG_05116, CTRG_02376, CTRG_00232, CTRG_00924, CTRG_05402, CTRG_01867, CTRG_00352, CTRG_04596, CTRG_03728, CTRG_03945, CTRG_02435, CTRG_05791, CTRG_01119, CTRG_05808, CTRG_00643, CTRG_04719, CTRG_03390, CTRG_02560, CTRG_00775, CTRG_06030, CTRG_01658, CTRG_05599, CTRG_03562,
CTRG_00601, CTRG_05429, CTRG_03786, CTRG_05447, CTRG_02372, CTRG_00718, CTRG_03227, CTRG_03589, CTRG_03276, CTRG_00135, CTRG_00988, CTRG_00556, CTRG_05509, CTRG_05827, CTRG_01731, CTRG_03800, CTRG_02385, CTRG_01274, CTRG_03059, CTRG_03623, CTRG_05889, CTRG_02202, CTRG_00394, CTRG_05657, CTRG_04629,
CTRG_05891, CTRG_02888, CTRG_05031, CTRG_02474, CTRG_03429, CTRG_02084, CTRG_04513, CTRG_00252, CTRG_05879, CTRG_04114, CTRG_01884, CTRG_05332, CTRG_03496, CTRG_03710, CTRG_00129, CTRG_03482, CTRG_04587, CTRG_05643, CTRG_04099, CTRG_03662, CTRG_03990, CTRG_02456, CTRG_04491, CTRG_04923, CTRG_05905,
CTRG_05726, CTRG_03742, CTRG_03363, CTRG_04248, CTRG_06168, CTRG_03443, CTRG_05864, CTRG_00901, CTRG_05449, CTRG_03293, CTRG_00911, CTRG_03113, CTRG_04066, CTRG_03522, CTRG_02901, CTRG_04243, CTRG_05553, CTRG_05950, CTRG_05738, CTRG_03280, CTRG_03394, CTRG_02257, CTRG_02729, CTRG_04344, CTRG_00221,
CTRG_03795, CTRG_03338, CTRG_01546, CTRG_04307, CTRG_01228, CTRG_03895, CTRG_01660, CTRG_01983, CTRG_05630, CTRG_03169, CTRG_05758, CTRG_02726, CTRG_03752, CTRG_04569, CTRG_02859, CTRG_05038, CTRG_04772, CTRG_00733, CTRG_00441, CTRG_04018, CTRG_05344, CTRG_02828, CTRG_04254, CTRG_02023, CTRG_00569,
CTRG_05764, CTRG_01833, CTRG_05478, CTRG_04312, CTRG_04400, CTRG_03109, CTRG_00140, CTRG_00834, CTRG_05796, CTRG_01979, CTRG_01185, CTRG_02361, CTRG_05489, CTRG_02416, CTRG_03883, CTRG_00359, CTRG_02011, CTRG_02216, CTRG_02260, CTRG_04504, CTRG_04704, CTRG_01958, CTRG_05382, CTRG_03826, CTRG_05287,
CTRG_04411, CTRG_03910, CTRG_03271, CTRG_03172, CTRG_04420, CTRG_02668, CTRG_05137, CTRG_04387, CTRG_02112, CTRG_04448, CTRG_00091, CTRG_00282, CTRG_00652, CTRG_04900, CTRG_05518, CTRG_04443, CTRG_00585, CTRG_05343, CTRG_04621, CTRG_03729, CTRG_02151, CTRG_01651, CTRG_04602, CTRG_01118, CTRG_05979,
CTRG_00136, CTRG_01398, CTRG_02313, CTRG_02485, CTRG_00819, CTRG_01146, CTRG_01887, CTRG_02765, CTRG_03384, CTRG_03718, CTRG_01931, CTRG_01377, CTRG_02547, CTRG_04055, CTRG_05579, CTRG_03687, CTRG_05268, CTRG_02060, CTRG_05970, CTRG_04720, CTRG_01885, CTRG_04214, CTRG_05375, CTRG_01764, CTRG_01693,
CTRG_01315, CTRG_00520, CTRG_03968, CTRG_01490, CTRG_01184, CTRG_00423, CTRG_05666, CTRG_04613, CTRG_01473, CTRG_00649, CTRG_02100, CTRG_01808, CTRG_02384, CTRG_00642, CTRG_03484, CTRG_02132, CTRG_00301, CTRG_05346, CTRG_05359, CTRG_05022, CTRG_00941, CTRG_05676, CTRG_04184, CTRG_02736, CTRG_02799,
CTRG_02293, CTRG_03534, CTRG_03114, CTRG_00157, CTRG_05138, CTRG_01205, CTRG_00954, CTRG_02644, CTRG_05703, CTRG_03647, CTRG_05629, CTRG_01352, CTRG_03209, CTRG_03115, CTRG_05935, CTRG_01662, CTRG_01041, CTRG_02602, CTRG_02427, CTRG_01848, CTRG_01691, CTRG_03273, CTRG_05934, CTRG_00995, CTRG_01270,
CTRG_00096, CTRG_01331, CTRG_03798, CTRG_03527, CTRG_03791, CTRG_00638, CTRG_02712, CTRG_06043, CTRG_01788, CTRG_02850, CTRG_01493, CTRG_05933, CTRG_00431, CTRG_05475, CTRG_01778, CTRG_04181, CTRG_00580, CTRG_03122, CTRG_00464, CTRG_03882, CTRG_04130, CTRG_03797, CTRG_04450, CTRG_00090, CTRG_03871,
CTRG_03283, CTRG_01329, CTRG_04649, CTRG_03508, CTRG_00152, CTRG_00737, CTRG_03959, CTRG_02710, CTRG_03787, CTRG_02613, CTRG_01784, CTRG_03776, CTRG_00265, CTRG_00280, CTRG_00083, CTRG_04991, CTRG_04473, CTRG_02213, CTRG_01543, CTRG_02698, CTRG_00902, CTRG_00222, CTRG_05631, CTRG_01904, CTRG_05998,
CTRG_04987, CTRG_05127, CTRG_03676, CTRG_06235, CTRG_02711, CTRG_02647, CTRG_02723, CTRG_00811, CTRG_05978, CTRG_06010, CTRG_01335, CTRG_02337, CTRG_04538, CTRG_01030, CTRG_05997, CTRG_03472, CTRG_05318, CTRG_04826, CTRG_05915, CTRG_04773, CTRG_00648, CTRG_00519, CTRG_03346, CTRG_00515, CTRG_04111,
CTRG_02540, CTRG_02472, CTRG_03086, CTRG_00471, CTRG_01969, CTRG_04857, CTRG_02539, CTRG_05818, CTRG_06058, CTRG_00014, CTRG_03827, CTRG_05990, CTRG_02555, CTRG_01506, CTRG_06232, CTRG_02845, CTRG_05731, CTRG_04249, CTRG_03258, CTRG_01077, CTRG_05773, CTRG_04268, CTRG_03433, CTRG_01950, CTRG_04339,
CTRG_05887, CTRG_03377, CTRG_00323, CTRG_05859, CTRG_03620, CTRG_04703, CTRG_02444, CTRG_01432, CTRG_04787, CTRG_05963, CTRG_01176, CTRG_05295, CTRG_02802, CTRG_00684, CTRG_05394, CTRG_00749, CTRG_04908, CTRG_00736, CTRG_05759, CTRG_03243, CTRG_01286, CTRG_04447, CTRG_04226, CTRG_01921, CTRG_00285,
CTRG_04356, CTRG_05203, CTRG_00467, CTRG_01817, CTRG_02227, CTRG_02464, CTRG_02714, CTRG_00593, CTRG_04881, CTRG_04112, CTRG_01525, CTRG_03758, CTRG_04458, CTRG_05959, CTRG_00507, CTRG_04422, CTRG_04224, CTRG_02999, CTRG_00331, CTRG_02105, CTRG_01827, CTRG_03712, CTRG_03567, CTRG_00763, CTRG_04460,
CTRG_06233, CTRG_01455, CTRG_04012, CTRG_02915, CTRG_03450, CTRG_03977, CTRG_01076, CTRG_04469, CTRG_02942, CTRG_01128, CTRG_02832, CTRG_03916, CTRG_05131, CTRG_05129, CTRG_00416, CTRG_00409, CTRG_05514, CTRG_01550, CTRG_03406, CTRG_05519, CTRG_00468, CTRG_05397, CTRG_05015, CTRG_04340, CTRG_05309,
CTRG_00321, CTRG_01520, CTRG_02308, CTRG_04338, CTRG_03090, CTRG_05377, CTRG_01831, CTRG_04152, CTRG_04282, CTRG_02709, CTRG_03486, CTRG_05962, CTRG_01269, CTRG_04413, CTRG_02591, CTRG_03886, CTRG_00776, CTRG_06060, CTRG_03292, CTRG_03793, CTRG_01621, CTRG_05130, CTRG_02149, CTRG_02272, CTRG_02076,
CTRG_04969, CTRG_02938, CTRG_05443, CTRG_02056, CTRG_04599, CTRG_04252, CTRG_04648, CTRG_02831, CTRG_06056, CTRG_01845, CTRG_02926, CTRG_02036, CTRG_00815, CTRG_03597, CTRG_05028, CTRG_02580, CTRG_01323, CTRG_03147, CTRG_00225, CTRG_00231, CTRG_05371, CTRG_02706, CTRG_02002, CTRG_03804, CTRG_01926,
CTRG_02170, CTRG_04829, CTRG_04236, CTRG_02044, CTRG_01526, CTRG_03751, CTRG_00598, CTRG_06202, CTRG_01967, CTRG_04322, CTRG_03476, CTRG_01973, CTRG_04687, CTRG_04882, CTRG_04571, CTRG_02276, CTRG_01923, CTRG_00045, CTRG_00270, CTRG_01760, CTRG_00055, CTRG_01196, CTRG_02724, CTRG_03546, CTRG_00148,
CTRG_01725, CTRG_03586, CTRG_00078, CTRG_04182, CTRG_00422, CTRG_02856, CTRG_01804, CTRG_00268, CTRG_02190, CTRG_05782, CTRG_03352, CTRG_01042, CTRG_01646, CTRG_03323, CTRG_02094, CTRG_06255, CTRG_03684, CTRG_00050, CTRG_03121, CTRG_04893, CTRG_00774, CTRG_00400, CTRG_06110, CTRG_05211, CTRG_03914,
CTRG_00525, CTRG_02055, CTRG_03179, CTRG_06103, CTRG_05516, CTRG_02574, CTRG_01330, CTRG_00178, CTRG_06034, CTRG_06089, CTRG_01039, CTRG_02917, CTRG_00267, CTRG_00159, CTRG_02045, CTRG_00512, CTRG_03259, CTRG_00191, CTRG_01991, CTRG_04606, CTRG_03041, CTRG_05110, CTRG_06150, CTRG_04915, CTRG_01341,
CTRG_01481, CTRG_00626, CTRG_04219, CTRG_01339, CTRG_00158, CTRG_04580, CTRG_05583, CTRG_00293, CTRG_00646, CTRG_05370, CTRG_06104, CTRG_03535, CTRG_00149, CTRG_04318, CTRG_03117, CTRG_03799, CTRG_01290, CTRG_05644, CTRG_03387, CTRG_05202, CTRG_05441, CTRG_02253, CTRG_04655, CTRG_00595, CTRG_00488,
CTRG_04679, CTRG_04484, CTRG_03858, CTRG_01826, CTRG_03344, CTRG_05361, CTRG_03857, CTRG_01825, CTRG_03368, CTRG_04225, CTRG_02869, CTRG_00354, CTRG_05522, CTRG_05338, CTRG_03477, CTRG_03108, CTRG_01852, CTRG_04750, CTRG_00184, CTRG_05672, CTRG_05233, CTRG_02719, CTRG_04776, CTRG_04264, CTRG_02732,
CTRG_01955, CTRG_03688, CTRG_01447, CTRG_02292, CTRG_05588, CTRG_02305, CTRG_00784, CTRG_02146, CTRG_01173, CTRG_05856, CTRG_03304, CTRG_01593, CTRG_03783, CTRG_03369, CTRG_00663, CTRG_02786, CTRG_03400, CTRG_05884, CTRG_01999, CTRG_04903, CTRG_00489, CTRG_06193, CTRG_02956, CTRG_04988, CTRG_04681,
CTRG_03833, CTRG_00510, CTRG_01292, CTRG_02820, CTRG_04489, CTRG_04666, CTRG_02744, CTRG_01458, CTRG_02101, CTRG_05097, CTRG_04075, CTRG_05725, CTRG_00424, CTRG_00030, CTRG_02587, CTRG_06160, CTRG_00266, CTRG_05188, CTRG_02286, CTRG_03334, CTRG_03809, CTRG_00500, CTRG_01552, CTRG_00292, CTRG_01624,
CTRG_01692, CTRG_00300, CTRG_00855, CTRG_02069, CTRG_00347, CTRG_02163, CTRG_01101, CTRG_00463, CTRG_02200, CTRG_00633, CTRG_01630, CTRG_04260, CTRG_00336, CTRG_00173, CTRG_05198, CTRG_02914, CTRG_00498, CTRG_05163, CTRG_00192, CTRG_01170, CTRG_02035, CTRG_05177, CTRG_00725, CTRG_02184, CTRG_01386,
CTRG_02579, CTRG_06254, CTRG_00731, CTRG_00193, CTRG_06009, CTRG_00687, CTRG_03696, CTRG_05207, CTRG_05474, CTRG_05063, CTRG_01676, CTRG_05690, CTRG_05305, CTRG_04833, CTRG_03814, CTRG_05793, CTRG_02955, CTRG_02994, CTRG_03782, CTRG_02903, CTRG_03296, CTRG_05372, CTRG_02460, CTRG_01590, CTRG_03396,
CTRG_01037, CTRG_02874, CTRG_03314, CTRG_03381, CTRG_04261, CTRG_02985, CTRG_02767, CTRG_03166, CTRG_00098, CTRG_04137, CTRG_03790, CTRG_01336, CTRG_05946, CTRG_00609, CTRG_05919, CTRG_02430, CTRG_05036, CTRG_00073, CTRG_02733, CTRG_03333, CTRG_05985, CTRG_06256, CTRG_04952, CTRG_00813, CTRG_04144,
CTRG_03870, CTRG_00654, CTRG_02185, CTRG_05537, CTRG_00582, CTRG_00798, CTRG_04293, CTRG_04722, CTRG_01314, CTRG_03601, CTRG_00526, CTRG_05739, CTRG_02358, CTRG_04683, CTRG_00629, CTRG_03328, CTRG_03794, CTRG_03291, CTRG_01668, CTRG_02290, CTRG_05992, CTRG_04560, CTRG_02987, CTRG_05030, CTRG_00358,
CTRG_02251, CTRG_05231, CTRG_06051, CTRG_06021, CTRG_01357, CTRG_04897, CTRG_03434, CTRG_05128, CTRG_02067, CTRG_05016, CTRG_04255, CTRG_06224, CTRG_05029, CTRG_05144, CTRG_03991, CTRG_04622, CTRG_03257, CTRG_02773, CTRG_02484, CTRG_05512, CTRG_02052, CTRG_04660, CTRG_01498, CTRG_01040, CTRG_06207,
CTRG_02961, CTRG_05080, CTRG_02829, CTRG_05164, CTRG_02192, CTRG_01915, CTRG_02209, CTRG_01464, CTRG_04129, CTRG_03969, CTRG_02697, CTRG_00549, CTRG_02106, CTRG_04769, CTRG_01504, CTRG_02262, CTRG_00688, CTRG_05945, CTRG_01932, CTRG_02548, CTRG_04414, CTRG_05360, CTRG_05510, CTRG_00388, CTRG_00561,
CTRG_00302, CTRG_03193, CTRG_06065, CTRG_01893, CTRG_02302, CTRG_04424, CTRG_01971, CTRG_00677, CTRG_05113, CTRG_03066, CTRG_00062, CTRG_03789, CTRG_03874, CTRG_04496, CTRG_04905, CTRG_03692, CTRG_03327, CTRG_03946, CTRG_02312, CTRG_01855, CTRG_03320, CTRG_02182, CTRG_03151, CTRG_05857, CTRG_05398,
CTRG_01829, CTRG_04122, CTRG_03092, CTRG_03341, CTRG_01927, CTRG_03599, CTRG_01257, CTRG_05199, CTRG_02373, CTRG_00174, CTRG_00054, CTRG_03282, CTRG_01659, CTRG_01986, CTRG_00160, CTRG_01014, CTRG_03125, CTRG_00316, CTRG_03981, CTRG_03256, CTRG_04298, CTRG_03248, CTRG_01553, CTRG_05944, CTRG_02050,
CTRG_01551, CTRG_02545, CTRG_05162, CTRG_04176, CTRG_04778, CTRG_05468, CTRG_04875, CTRG_03340, CTRG_03332, CTRG_01048, CTRG_05679, CTRG_02201, CTRG_00462, CTRG_03184, CTRG_04974, CTRG_05892, CTRG_04768

RNA-seq analysis - WT vs TF Under-expression (indirect evidence; PMID 31619502). Strain ELY5. Condition: Grown for 24 hours in YEPD medium plus 50% FBS at 30 ºC in the presence of 100 ng/mL of doxycycline. Transcription factor promotor switch to tetO in the presence of doxycycline. Genes negatively regulated (573):
CTRG_04838, CTRG_01461, CTRG_05042, CTRG_02976, CTRG_03330, CTRG_05491, CTRG_00953, CTRG_05184, CTRG_05627, CTRG_05669, CTRG_02885, CTRG_03860, CTRG_01389, CTRG_02065, CTRG_05890, CTRG_03514, CTRG_03148, CTRG_00851, CTRG_01092, CTRG_05513, CTRG_02513, CTRG_04872, CTRG_05886, CTRG_00650, CTRG_02774,
CTRG_01443, CTRG_01247, CTRG_01492, CTRG_01365, CTRG_01861, CTRG_05466, CTRG_03663, CTRG_01985, CTRG_02756, CTRG_02407, CTRG_01088, CTRG_01093, CTRG_03617, CTRG_01905, CTRG_04428, CTRG_00220, CTRG_03584, CTRG_00263, CTRG_01840, CTRG_01313, CTRG_02823, CTRG_03474, CTRG_01164, CTRG_01005, CTRG_05932,
CTRG_06061, CTRG_03270, CTRG_05880, CTRG_00227, CTRG_01978, CTRG_03861, CTRG_03848, CTRG_02981, CTRG_03937, CTRG_00465, CTRG_04618, CTRG_02210, CTRG_01003, CTRG_01082, CTRG_03805, CTRG_05458, CTRG_00647, CTRG_01920, CTRG_00112, CTRG_05694, CTRG_02049, CTRG_01604, CTRG_01491, CTRG_05655, CTRG_03515,
CTRG_00880, CTRG_05119, CTRG_01959, CTRG_01857, CTRG_00103, CTRG_06070, CTRG_04478, CTRG_05167, CTRG_01089, CTRG_05378, CTRG_05562, CTRG_03432, CTRG_01796, CTRG_00262, CTRG_02013, CTRG_05003, CTRG_01929, CTRG_05907, CTRG_03955, CTRG_05931, CTRG_05078, CTRG_04446, CTRG_00056, CTRG_01191, CTRG_03590,
CTRG_04200, CTRG_00122, CTRG_00628, CTRG_05406, CTRG_02947, CTRG_00421, CTRG_04125, CTRG_03451, CTRG_03015, CTRG_01367, CTRG_02449, CTRG_00408, CTRG_02737, CTRG_02978, CTRG_03492, CTRG_02835, CTRG_05871, CTRG_05507, CTRG_05555, CTRG_05897, CTRG_05949, CTRG_01746, CTRG_02394, CTRG_00975, CTRG_05430,
CTRG_03701, CTRG_05930, CTRG_04430, CTRG_02278, CTRG_05556, CTRG_00199, CTRG_00171, CTRG_01211, CTRG_02333, CTRG_01779, CTRG_05054, CTRG_05148, CTRG_03155, CTRG_04669, CTRG_05929, CTRG_00843, CTRG_00458, CTRG_03181, CTRG_05055, CTRG_03806, CTRG_02834, CTRG_03852, CTRG_05819, CTRG_02972, CTRG_00931,
CTRG_02538, CTRG_01881, CTRG_02319, CTRG_02536, CTRG_03643, CTRG_04616, CTRG_02033, CTRG_05826, CTRG_05193, CTRG_02621, CTRG_03459, CTRG_03154, CTRG_02770, CTRG_04118, CTRG_05172, CTRG_02016, CTRG_05721, CTRG_02875, CTRG_03316, CTRG_04037, CTRG_00497, CTRG_01908, CTRG_00773, CTRG_04927, CTRG_06139,
CTRG_01318, CTRG_04267, CTRG_01149, CTRG_06149, CTRG_02860, CTRG_04203, CTRG_00735, CTRG_06212, CTRG_01724, CTRG_06218, CTRG_01083, CTRG_05399, CTRG_05337, CTRG_01824, CTRG_00146, CTRG_05176, CTRG_04277, CTRG_02846, CTRG_06217, CTRG_02183, CTRG_04278, CTRG_02267, CTRG_02450, CTRG_01406, CTRG_05126,
